Fatty acid activation in Plasmodium vivax Sal-1
Subsystem of iAM_Pv461, a genome-scale metabolic model of Plasmodium vivax Sal-1. It holds 7 reactions and 5 genes.
The model file names no subsystems; reactions are grouped by the subsystem or pathway that their identifiers have in BiGG, VMH, KEGG or MetaCyc, so a group may be only a fragment of its pathway.

reaction | equation | compartment | EC | gene rule | PMID
Fatty acid  CoA ligase  hexadecanoate | ATP + CoA + Hexadecanoate (n-C16:0) → AMP + Palmitoyl-CoA (n-C16:0CoA) + Diphosphate | cytosol | 6.2.1.3 | PVX_002785 or PVX_079990 or PVX_114100 or PVX_100890 or PVX_113465 | -
Fatty acid  CoA ligase  octadecanoate | ATP + CoA + Octadecanoate (n-C18:0) → AMP + Diphosphate + Stearoyl-CoA (n-C18:0CoA) | cytosol | 6.2.1.3 | PVX_002785 or PVX_079990 or PVX_114100 or PVX_100890 or PVX_113465 | -
Fatty acid  CoA ligase  octadecenoate | ATP + CoA + Octadecenoate (n-C18:1) → AMP + Octadecenoyl-CoA (n-C18:1CoA) + Diphosphate | cytosol | - | PVX_002785 or PVX_079990 or PVX_114100 or PVX_100890 or PVX_113465 | -
Linoleic acid:CoA ligase (AMP-forming) | ATP + CoA + Linoleic acid (all cis C18:2) n-6 → AMP + Linoleic coenzyme A + Diphosphate | cytosol | 6.2.1.3 | PVX_002785 or PVX_079990 or PVX_114100 or PVX_100890 or PVX_113465 | -
Fatty-acid--CoA ligase | Arachidonic acid + ATP + CoA → AMP + C20:4-CoA + Diphosphate | cytosol | 6.2.1.15 | PVX_002785 or PVX_079990 or PVX_114100 or PVX_100890 or PVX_113465 | -
Fatty-acid--CoA ligase (octanoate) | ATP + CoA + Octanoate (n-C8:0) → AMP + Octanoyl-CoA (n-C8:0CoA) + Diphosphate | cytosol | 6.2.1.3 | PVX_002785 or PVX_079990 or PVX_114100 or PVX_100890 or PVX_113465 | -
Fatty acid  CoA ligase  hexadecenoate | ATP + CoA + Hexadecenoate (n-C16:1) → AMP + Hexadecenoyl-CoA (n-C16:1CoA) + Diphosphate | cytosol | - | PVX_002785 or PVX_079990 or PVX_114100 or PVX_100890 or PVX_113465 | -